Pathway figure: Indirect Metabolism of drugs through the GI microbiome
Paper: Relationship Between the Gut Microbiome and Systemic Chemotherapy. Samantha M. Ervin, et al. Dig Dis Sci. ;65(3):874-884. PMC7046092, F2

Caption: Indirect Metabolism of drugs through the GI microbiome. A. The gut microbiome may alter host gene expression. Germ-free mice have increased expression of constitutive androstane receptor (CAR) in comparison to conventional mice. Elevated levels of CAR result in increased rates of xenobiotic metabolism. B. The gut microbiome competes for host enzymes and receptors. The gut microbiota produces the metabolite p-cresol from tyrosine. This metabolite competes with acetaminophen for sulfotransferase binding sites, resulting in reduced capacity to bind acetaminophen. C. The gut microbiome generates pathway intermediates. Gut microbial glycyl radical enzymes convert choline and dietary components into trimethylamine (TMA). TMA is then oxidized by host flavin monooxygenases to form trimethylamine N-oxide (TMAO). TMAO is a contributing factor in heart disease. D. The gut microbiota influences enterohepatic recycling. During phase II metabolism, glucuronic acid is appended to small molecules like SN-38, the active metabolite of the anti-cancer drug irinotecan, creating SN-38G, to facilitate excretion. β-glucuronidase enzymes within the GI hydrolyze SN-38-G, reactivating it to SN-38 within the gut. This allows the molecule to be recirculated throughout the body and causes the harmful GI side effects associated with SN-38.
